Automatic matches of the figure's words to Homo sapiens gene names (unchecked): IL18, NLRP3, PYCARD, IRF6, IL1B

Caption: miRNA-20b inhibits cerebral ischemia-induced inflammation through targeting NLRP3. miRNA-20b suppressed ATP, ROS and NLRP3 signaling pathway to reduce IL-1β and IL-18 levels in cerebral ischemia. IL, interleukin; ROS, reactive oxygen species; NLRP3, NOD-like receptor pyrin domain containing 3; ATP, adenosine triphosphate; miRNA, microRNA-20b; LPS, lipopolysaccharide.
Paper: miRNA-20b inhibits cerebral ischemia-induced inflammation through targeting NLRP3. Jingru Zhao, et al. Int J Mol Med. 2019 Mar;43(3):1167-1178. PMC6365032, F9
Pathway figure: miRNA-20b inhibits cerebral ischemia-induced inflammation through targeting NLRP3
